Increase, TNF
Key event 1950, AOP-Wiki

Level of organisation: Molecular
Downstream events: Decrease, GLUT4

Part of:
- Increased tumor necrosis factor (TNF) leading to increased risk of gestational diabetes mellitus (GDM) (AOP 431, as molecular initiating event)